Mouse-Atad5-B cells
Organism: Mus musculus
Type: Gene Ontology causal activity model
Gene products: Atad5

Steps, upstream to downstream:
1. activity of Atad5 [mutant phenotype: PMID 25404367]
   occurs in: B cell [PMID 25404367]
   is causally upstream of step 4 (isotype switching) [mutant phenotype: PMID 25404367]; step 3 (nucleic acid metabolic process) [mutant phenotype: PMID 25404367]; step 2 (cytidine deaminase activity) [mutant phenotype: PMID 25404367]

2. cytidine deaminase activity
   part of: nucleic acid metabolic process [PMID 25404367]

3. nucleic acid metabolic process
   occurs in: B cell [PMID 25404367]
   part of: isotype switching [PMID 25404367]

4. isotype switching
   occurs in: B cell [PMID 25404367]

5. activity of Atad5 [mutant phenotype: PMID 25404367]
   occurs in: B cell [PMID 25404367]
   part of: nuclear DNA replication (part of cell population proliferation (acts_on_population_of B cell); occurs in B cell) [PMID 25404367]